MNXR204501: reaction in the MetaNetX namespace

Reaction: crotonobetaine (MNXM1582267) [side 1] = crotonobetaine (MNXM1582267) [side 2]
Mass and charge balanced. Transport between compartments.
Compounds:
- crotonobetaine (MNXM1582267; vmhM:ctbt)

The same reaction in each source database:
- VMH CTBTt: crotonobetaine [cytosol] => crotonobetaine [extracellular]
- VMH CTBTtex: crotonobetaine [extracellular] => crotonobetaine [periplasm]
- VMH CTBTtpp: crotonobetaine [cytosol] => crotonobetaine [periplasm]
